Organism: Homo sapiens
Source: PhosphoSitePlus regulatory sites

Modified sites with a known effect (2):
- K233 sumoylation: YKKYKKIkVERVERE | domain CUTL | function: molecular association, regulation; intracellular localization | process: transcription, inhibited | other binding: DNA (disrupted) | PMID 14701874
- K350 sumoylation: PPIPRAVkPEPTNSS | function: molecular association, regulation; intracellular localization | process: transcription, inhibited | other binding: DNA (disrupted) | PMID 14701874

Protein: SATB2 (SATB homeobox 2)
Protein type: DNA-binding
UniProt: Q9UPW6
